A proposed mechanism for ERA signaling
17β-Estradiol-Mediated Neuroprotection and ERK Activation Require a Pertussis Toxin-Sensitive Mechanism Involving GRK2 and β-Arrestin-1. Reymundo Dominguez, et al. J Neurosci. 2009 Apr 1;29(13):4228-4238. PMC3182118, F10

A proposed mechanism for ERα signaling. A, Many of estrogen's rapid actions are mediated by PTX-sensitive G proteins. B, Ligand-activated ERα receptors cause dissociation of Gαi and Gβγ subunits from the receptor and activation of their downstream effector systems. E2-induced Gβγ protein activation increases the phosphorylation of GRK2 and β-arrestin-1. C, Activation of ERα initiates the recruitment of β-arrestin-1 and activation of ERK pathway components. D, Formation of an ERαβ-arrestin-1 receptor/signaling complex leads to internalization of the receptor.

Text mining of the figure suggests these Homo sapiens genes: MAPK1, SRC, GRK2, MAPK3, ESR1
